Possible Homo sapiens genes, matched automatically to the figure's text: RIPK1, AR, MLKL, TRPM4

Caption: Schematic overview of non-programmed and exogenous metal ion-induced cell death pathways. This figure illustrates the major molecular mechanisms underlying various forms of non-PCD and cell death modalities triggered by exogenous metal ions, as discussed in Section 3.2 and Section 3.3. (A) Necrosis: This pathway can be initiated by DR, TLR, or viral infection via DAI. These signals lead to the activation of RIPK1 and RIPK3, which form the necrosome. The necrosome phosphorylates and activates MLKL, which oligomerizes to form pores in the plasma membrane, causing MR and lytic cell death. (B) Autophagy: Initiated by stressors like starvation or the Tat-Becin1 peptide, this pathway involves the formation of a double-membrane autophagosome that engulfs cellular material. The autophagosome fuses with a lysosome to form an autolysosome, where the contents are degraded. Dysregulated or excessive autophagic flux can lead to cell death. (C) Lysosomal-Dependent Cell Death: Triggered by Fe2+/Ca2+ overload, this pathway induces LMP via the ROS-Fe Axis and the Ca-Calpain Axis. LMP results in the leakage of cathepsins and other hydrolases into the cytosol, leading to cell death and crosstalk with other pathways like ferroptosis and autophagy. (D) Sodoptosis: Induced by molecules like Necrocide 1, which activates the TRPM4 channel. This leads to a massive influx of Na+, overwhelming the Na+/K+-ATPase pump. The resulting sodium overload causes osmotic imbalance, membrane depolarization, and rapid oncosis. (E) Pb and Pt-Induced Cell Death: Pb exposure induces oxidative stress by depleting antioxidants (e.g., SOD, GSH) and generating ROS. This damages mitochondria, leading to apoptosis. In contrast, Pt-based drugs (e.g., oxaliplatin) form DNA adducts, causing DNA damage that can trigger ICD, characterized by the release of DAMPs such as CRT and HMGB1. Created in BioRender. Shen, J. (2026) https://BioRender.com/az82az2
Paper: Metal Ion-Mediated Regulation of Cell Fate: A Novel Strategy for Synergy with Radiotherapy and Immunotherapy. Hanye Xu, et al. Cancers (Basel). 2026 Mar;18(5). PMC12985052, F5
Pathway figure: Non-programmed and exogenous metal ion-induced cell death pathways
